iron:rusticyanin reductase
KEGG ortholog K20150
Symbol: cyc2
EC: 1.16.9.1

Functional classification
- KEGG Orthology (KO) > Not Included in Pathway or Brite > Unclassified: metabolism > Enzymes with EC numbers
- Enzymes > 1. Oxidoreductases > 1.16  Oxidizing metal ions > 1.16.9  With a copper protein as acceptor > 1.16.9.1  iron:rusticyanin reductase

References
- Appia-Ayme C et al. Characterization and expression of the co-transcribed cyc1 and cyc2 genes encoding the cytochrome c4 (c552) and a high-molecular-mass cytochrome c from Thiobacillus ferrooxidans ATCC 33020. FEMS Microbiol Lett 167:171-7 (1998) PMID:9809418
